Curated chemical-gene interactions, Comparative Toxicogenomics Database
Organism: Homo sapiens

Effects on cell and tissue processes:
- [sodium arsenite affects amine metabolic process] which results in increased abundance of the compound, in Hep G2 Cells (PMID 38734222)

Compound: dicyclohexylamine (MeSH C011769)
